EC 1.17.4.4: vitamin-K-epoxide reductase (warfarin-sensitive) (BRENDA) (part 6 of 7)

Molecular weight:
- 18000 Da; Homo sapiens [Garcia 2008]
- 18000 Da (SDS-PAGE); Rattus norvegicus [Tie 2008]
- 18000 Da (x * 18000); Homo sapiens [Oldenburg 2006]
- 21000 Da (x * 21000, recombinant enzyme, SDS-PAGE); Homo sapiens [Chu 2006]

pH optimum:
- 6-7; Homo sapiens [Bevans 2013]
- 7.4 (assay at); Homo sapiens, Rattus norvegicus, Mus musculus, Mus musculus domesticus, Gallus gallus, Anas platyrhynchos, Struthio camelus, Bubo scandiacus, Bubo virginianus [Hallgren 2006, Lasseur 2005, Lasseur 2006, Wang 2005, Rishavy 2011, Hodroge 2011, Watanabe 2010, Matagrin 2013, Fregin 2013, Krettler 2015, Chatron 2020]
- 7.6 (assay at); Homo sapiens [Bevans 2013]
- 8.6 (assay at); Homo sapiens [Chu 2006]
- 9; Rattus norvegicus [Hildebrandt 1984]

pH range:
- 8.5-9.8 (about half-maximal activity at pH 8.5 and 9.8); Rattus norvegicus [Hildebrandt 1984]

Temperature optimum:
- 20 °C (assay at); Homo sapiens [Hallgren 2006]
- 21 °C (assay at); Homo sapiens [Rishavy 2011]
- 25 °C; Rattus norvegicus [Hildebrandt 1984]
- 25 °C (assay at); Rattus norvegicus, Homo sapiens [Lasseur 2005, Krettler 2015]
- 30 °C (assay at); Mus musculus, Mus musculus domesticus, Homo sapiens [Lasseur 2006, Wang 2005, Chu 2006, Bevans 2013]
- 37 °C; Rattus norvegicus, Anas platyrhynchos [Watanabe 2010]
- 37 °C (assay at); Rattus norvegicus, Homo sapiens [Hodroge 2011, Matagrin 2013, Chatron 2020]
- 38 °C; Struthio camelus [Watanabe 2010]
- 41 °C; Bubo scandiacus, Bubo virginianus [Watanabe 2010]
- 42 °C; Gallus gallus [Watanabe 2010]

Temperature range:
- 18-35 °C (about 55% of maximal activity at 18°C and 35°C); Rattus norvegicus [Hildebrandt 1984]
- 7-35 °C (about half-maximal activity at 7°C and 35°C); Rattus norvegicus [Hildebrandt 1984]

pI:
- 10.7 (sequence calculation); Homo sapiens [Oldenburg 2006]

Thermal stability:
- considerably more stable than at 22°C; Rattus norvegicus [Hildebrandt 1984]
- considerably stable; Rattus norvegicus [Hildebrandt 1984]
- 15 °C (rapid inactivation); Rattus norvegicus [Hildebrandt 1984]
- 22 °C (rapid inactivation); Rattus norvegicus [Hildebrandt 1984]

Stability:
- Deriphat 160, detergent, solubilizes and inactivates; Rattus norvegicus [Hildebrandt 1984]
- high ionic strength inactivates during purification; Rattus norvegicus [Hildebrandt 1984]
- KCl stabilizes; Rattus norvegicus [Hildebrandt 1984]
- omission of salt improves storage stability; Rattus norvegicus [Hildebrandt 1984]
- physiological salt concentration stimulates; Rattus norvegicus [Hildebrandt 1984]
- Seriphat 160 stabilizes during purification; Rattus norvegicus [Hildebrandt 1984]
- sodium cholate, low-concentrated, stabilizes; Rattus norvegicus [Hildebrandt 1984]

Storage:
- 4°C, acetone powder, stable; Rattus norvegicus [Friedman 1980]

Oxidation stability:
- oxidation of the active site thiols during KO reduction inactivates VKOR; Homo sapiens [Berkner 2008]

Organic solvents:
- Ethanol (1% v/v, stable); Rattus norvegicus [Hildebrandt 1984]
- Ethanol (up to 1% v/v, stable); Rattus norvegicus [Hildebrandt 1984]

Crystal structure:
- sitting-drop vapor-diffusion method, the structure of the mutant enzyme Cys50Ala at 2.8 A resolution allows a detailed analysis of an intramembrane enzyme that generates disulfide bonds. In the active site, a continuous electron density connects the thiol group of Cys133 with the C1 atom of the quinone ring. The Cys212Ala structure suggests that the transfer of electrons to the active site is an one-electron process; Synechococcus sp. JA-2-3B'a(2-13) [Liu 2014]

Cloning:
- coexpression of human coagulation factor (F)IX and c-myc-tagged VKORC1 mutant variants in HEK-293T cells in presence of varying warfarin concentrations; Homo sapiens [Fregin 2013]
- coexpression of human coagulation factor (F)IX andc-myc-tagged VKORC1 wild-type and mutants in HEK-293T cells in presence of varying warfarin concentrations; Homo sapiens [Fregin 2013]
- expressed in HEK-293 cells; Mus musculus, Homo sapiens, Rattus norvegicus [Rost 2009, Wallin 2008]
- expressed in Sf9 insect cells; Homo sapiens [Garcia 2008]
- expression in Actinomyces oris VKOR deletion (DELTAVKOR) mutant; Mycobacterium tuberculosis [Luong 2017]
- expression in neural cell lines SK-N-MC and Neuro-2a, and in a human kidney cell line, HEK-293; Homo sapiens [Sinhadri 2017]
- expression in Pichia pastoris; Homo sapiens [Krettler 2015, Chatron 2017]
- expression in Pichia pastoris strain SMD 1168 Kex1-; Homo sapiens [Bevans 2013]
- expression in Sf9 cell; Homo sapiens [Jin 2007]
- expression in Sf9 cells; Homo sapiens [Li 2004]
- expression in Spodoptera frugiperda Sf21 cell microsomes using baculovirus containing wild-type or mutant VKORs transfection method, in vitro transcription and translation of the human enzyme using r-VKORC1/ZEM229 as the template; Homo sapiens [Rishavy 2011]
- expression of c-myc-tagged enzyme mutants in Pichia pastoris membranes; Rattus norvegicus [Hodroge 2011]
- expression of different constructs of N- or C-terminally NST-tagged or HPC4-tagged enzyme in insect cells, the NST tag is an N-linked glycosylation tag without a flexible linker, ER membrane topology of the recombinant enzymes, the tagged enzyme is glycosylated, overview; Homo sapiens [Tie 2005]
- expression of mutant enzymes in Sf9 insect cells; Homo sapiens [Jaenecke 2015]
- expression of the human enzyme with the human herpesvirus 8 viral interleukin-6 in the yeast two-hybrid system using Saccharomyces cerevisiae strain AH109; Homo sapiens [Chen 2012]
- expressionof N- and C-terminally GFP-tagged enzyme in HEK293 cells, the N-terminus of VKOR resides in the ER lumen, whereas its C-terminus is in the cytoplasm; Homo sapiens [Tie 2012]
- gene rs9923231 or VKORC1, genotyping of rs9923231, quantitative RT-PCR expression analysis; Homo sapiens [Perez-Andreu 2012]
- gene rs9923231, quantitative reverse transcriptasePCR expression analysis; Homo sapiens [Perez-Andreu 2012]
- gene rVkorc1, expression of C-terminally c-myc-tagged wild-type and mutant enzymes in Pichia patoris strain SMD1168 as membrane-bound proteins; Rattus norvegicus [Hodroge 2011]
- gene vkor, recombinant expression of C-terminally GFP-tagged enzyme in Pichia pastoris, the expression level of hVKORL is relatively low. When HEK-293 cells are incubated with warfarin, hVKOR is expressed in much larger amount and with a good FSEC profile; Homo sapiens [Li 2020]
- gene vkor, recombinant expression of C-terminally GFP-tagged enzyme in Pichia pastoris, the expression level of VKORL is relatively high; Takifugu rubripes, Xenopus tropicalis [Li 2020]
- gene Vkor, sequence comparisons; Homo sapiens [Van Horn 2013]
- gene VKORC1 Y139F, DNA and amino acid sequence determination, genotyping, semiquantitative expression analysis; Rattus norvegicus [Lasseur 2005]
- gene VKORC1, DNA and amino acid sequence determination, genotyping, semiquantitative expression analysis; Rattus norvegicus [Lasseur 2005]
- gene VKORC1, expression of the c-myc-tagged VKORC1 in HEK-293 cells and in BHK21 cells; Rattus norvegicus [Wajih 2006]
- gene Vkorc1, expression of wild-type and mutant enzymes in Pichia pastoris as membrane bound protein; Homo sapiens [Matagrin 2013]
- gene VKORC1, genotyping; Mus musculus, Mus musculus domesticus [Lasseur 2006]
- gene VKORC1, genotyping, phenotypes of enzyme single nucleotide polymorphisms naturally occuring in Caucasian population; Homo sapiens [Rettie 2006]
- gene VKORC1, located on chromosome 1, DNA and amino acid sequenc determination and analysis, expression of wild-type and warfarin-resistant mutant enzymes in HEK-293 cells, expression of the latter alomost completely abolishes the enzyme activity; Rattus norvegicus [Oldenburg 2006]
- gene VKORC1, located on chromosome 16, DNA and amino acid sequenc determination and analysis, genetic structure, expression in Spodoptera frugiperda Sf9 cells and in Pichia pastoris; Homo sapiens [Oldenburg 2006]
- gene VKORC1, located on chromosome 7, DNA and amino acid sequenc determination and analysis; Mus musculus [Oldenburg 2006]
- gene VKORC1, rapid genotyping for C1173T polymorphism, method evaluation; Homo sapiens [Hatch 2006]
- gene VKORC1, stable overexpression in factor IX BHK cell microsomes increasing 2.2fold the extent of secreted factor IX in vivo carboxylation, overview; Homo sapiens [Hallgren 2006]
- genetic selection for mutants of Escherichia coli that promote the efficient membrane integration and expression of the mammalian membrane protein vitamin K epoxide reductase (VKORc1), that is ordinarily barely expressed in a wild-type Escherichia coli. When this poorly expressed enzyme is mutagenized or introduced to a library of Escherichia coli mutants, functional expression is achieved. The results suggest that YidC may play a role in quality control of membrane proteins at the level of insertion. Alteration of this function can greatly enhance functional overexpression of other membrane proteins; Rattus norvegicus [Hatahet 2015]
- mutant enzymes C50A and C212A are both expressed in a Escherichia coli BL21(DE3); Synechococcus sp. JA-2-3B'a(2-13) [Liu 2014]
- overexpression of the enzyme in HEK-293 cell FX co-expressing factor X mutant I16L possessing a prothrombin propeptide; Homo sapiens [Oldenburg 2005]
- overexpression of the enzyme in HEK-293 cell FX co-expressing factor X mutant I16L possessing a prothrombin propeptide, expression analysis of the functional enzyme, overview; Homo sapiens [Sun 2005]
- overexpression of VKOR in Spodoptera frugiperda Sf9 cells using the baculovirus transfection system; Homo sapiens [Chu 2006]
- overexpression of wild-type and mutant enzymes in HEK293 cells; Homo sapiens [Rost 2004]
- recombinant enzyme expression in Pichia pastoris strain SMD 1168 Kex1- endoplasmic reticulum membranes from a vector encoding (in 5'- to 3'-order): N-terminal alpha-mating factor from Saccharomyces cerevisiae, flag-tag epitope, His10-tag, Tev protease cleavage site, multiple cloning site, C-terminal Tev cleavage site, EGFP, Strep-tag II. The human VKORC1 DNA sequence is inserted into the multiple cloning site; Homo sapiens [Bevans 2013]
- stable recombinant expression of C-terminally FLAG-tagged VKOR or its C43/51A mutant in HEK-293 cells, whose endogenous VKOR and VKOR-like enzyme (VKORC1L1) are knocked out by transcription activator-like effector nuclease-mediated genome editing; Homo sapiens [Wu 2018]

Purification:
- ammonium sulfate, Sepharose 6B, hydroxylapatite, microsomal epoxide hydrolase copurifies with vitamin KO reductase; Rattus norvegicus [Wallin 1997]
- DE52 cellulose column chromatography, Bio-Gel P-100 gel filtration, and agarose-glutathione column chromatography; Rattus norvegicus [Tie 2008]
- MonoS, hydroxyapatite, DEAE-Sepharose, Sephacryl S-200, partially purified enzyme; Rattus norvegicus [Begent 2001]
- native enzyme from liver microsomes by solubilization, pH 11, deoxycholate-Tris base microsome extraction procedure, immunoprecipitation, gel filtration, and protein A and protein G affinity chromatography; Rattus norvegicus [Wajih 2006]
- partial; Rattus norvegicus [Hildebrandt 1984]
- partially by microsome preparation; Mus musculus, Mus musculus domesticus [Lasseur 2006]
- partially by microsome preparation by ultracentrifugation; Rattus norvegicus, Anas platyrhynchos, Struthio camelus, Bubo scandiacus, Bubo virginianus [Watanabe 2010]
- partially, microsome preparation by ultracentrifugation; Gallus gallus [Watanabe 2010]
- purification of a high-molecular-weight complex that is positive for thiol-disulfide oxidoreductase MdbA and vitamin K epoxide reductase VKOR in the C101A mutant; Actinomyces oris [Luong 2017]
- recombinant enzyme from Sf9 insect cell microsomes by ultracentrifugation, followed by HPC4 affinity chromatography in presence of DHPC and reconstitution in mixed detergent micelles, method optimization; Homo sapiens [Chu 2006]

Renaturation:
- reconstitution of purified recombinant enzyme using 0.4% DOPC/0.4% deoxycholate/2 mM CaCl2/4 mM THP in 25 mM 3-(Nmorpholino)-propanesulfonic acid, 150 mM NaCl, and 20%glycerol at pH 7.5, method optimization; Homo sapiens [Chu 2006]

Application:
- medicine (VKORC1 genotype affects daily dose requirements and time to therapeutic international normalized ratio in Turkish patients receiving warfarin for anticoagulation); Homo sapiens [Ozer 2010]
- medicine (VKORC1 haplotypes influence the performance characteristics of protein induced by vitamin K absence II for screening of hepatocellular carcinoma); Homo sapiens [Wang 2010]
- medicine (comparison of the effect of single nucleotide polymorphisms in African Americans and Caucasians. Subjects carrying an 1173T allele have a lower warfarin maintenance compared with subjects with the CC genotype in African americans and Caucasians. Before reaching maintenance dose, only Caucasians with the T allele have significantly increased risk of international normlized ratio > 3 compared with Caucasians with the CC genotype. Polymorphisms may not be useful in predicting over-coagulation among African Americans); Homo sapiens [Schelleman 2007]
- medicine (patient with warfarin resistance due to a T383G transition in exon 2 of the VKORC1 gene, patient is heterozygous for the mutation); Homo sapiens [Ainle 2008]
- medicine (polymorphisms in the VKORC1 gene are important determinants of warfarin dose requirements in Turkish patients); Homo sapiens [Oner Ozgon 2008]
- medicine (study on the association between the 1173C>T polymorphism in the VKORC1 gene and calcification of the aortic far wall. Persons with at least one T-allele have a statistically significant 19% risk increase of calcification of the aortic far wall compared to CC homozygous persons, adjusted for age and gender); Homo sapiens [Teichert 2008]
- medicine (the T-allele of the VKORC1 1173CT polymorphism is associated with a significantly higher risk of aortic calcification in Whites); Homo sapiens [Holden 2014]
- medicine (the determination of VKORC1-3 and VKORC1-4 haplotypes may be an important addition to CYP2C9 and VKORC1-2 genotyping to identify patients at risk of being outside the target range during initial anticoagulation with acenocoumarol); Homo sapiens [Spreafico 2008]
- medicine (the enzyme is regulated by microRNA miR-133a, which may have potential importance for anticoagulant therapy or aortic calcification); Homo sapiens [Perez-Andreu 2012]
- medicine (the enzyme is the therapeutic target site for warfarin, an anticoagulant that is prescribed widely for the treatment and prevention of thrombosis. Point mutations in VKORC1 may be an important, though rare, cause of warfarin resistance in anticoagulation clinic populations); Homo sapiens [Harrington 2005]
- medicine (the single nucleotide polymorphism G1639A is a suitable biomarker for warfarin dosing across ethnic populations. Preferential association of the promoter -1639 G allele with active chromatin); Homo sapiens [Wang 2008]
- medicine (vitamin K 2,3-epoxide reductase complex subunit 1 is is the target of oral anticoagulant drugs and a relevant molecule for cardiovascular diseases); Homo sapiens [Perez-Andreu 2012]
- medicine VKORC1 gene rs7294 polymorphism is important for the development of essential hypertension; Homo sapiens [Turgut Cosan 2017]

Names used:
- hVKORL; Homo sapiens [Li 2020]
- KO reductase; Homo sapiens [Chen 2021]
- TrVKORL; Takifugu rubripes [Li 2020]
- vitamin K 2,3-epoxide reductase; Rattus norvegicus, Gallus gallus, Anas platyrhynchos, Struthio camelus, Bubo scandiacus, Bubo virginianus, Homo sapiens [Wajih 2006, Watanabe 2010, Krettler 2015, Bevans 2015]
- vitamin K 2,3-epoxide reductase complex subunit 1; Homo sapiens [Fregin 2013, Perez-Andreu 2012]
- vitamin K 2,3-epoxide reductase complex subunit-1; Homo sapiens [Bevans 2013]
- vitamin K epoxid reductase; Homo sapiens [Chu 2006]
- vitamin K epoxide reductase; Homo sapiens, Mus musculus, Rattus norvegicus, Mus musculus domesticus, Canis lupus familiaris, Mycobacterium tuberculosis, Synechococcus sp. JA-2-3B'a(2-13), Solanum lycopersicum, Xenopus tropicalis, Takifugu rubripes [Li 2004, Oldenburg 2006, Larramendy-Gozalo 2006, Oldenburg 2005, Sun 2005, Deerfield 2006, Lasseur 2006, Tie 2005, Wang 2005, Crosier 2009, Tie 2008, Choppin 2009, Ozer 2010, Hodroge 2011, Van Horn 2013, Matagrin 2013, Tie 2012, Tie 2013, Rutkevich 2012, Liu 2014, Tew 2017, Yu 2016, Hatahet 2015, Sinhadri 2017, Chatron 2020]
- vitamin K epoxide reductase; further papers [Wu 2018, Li 2020, Chen 2021]
- vitamin K epoxide reductase complex subunit 1; Homo sapiens, Mus musculus, Rattus norvegicus [Harrington 2005, Oldenburg 2006, Hatch 2006, Song 2008, Oner Ozgon 2008, Spreafico 2008, Wallin 2008, Garcia 2008, Wang 2010, Chen 2012]
- vitamin K oxidoreductase; Homo sapiens [Hallgren 2006, Berkner 2008, Rishavy 2011]
- Vitamin K reductase; Homo sapiens, Mus musculus, Rattus norvegicus [Chu 2006, Rost 2009, Chen 2021]
- vitamin K-2,3-epoxide reductase; Homo sapiens, Rattus norvegicus [Wallin 2008, Itoh 2000]
- vitamin K-2,3-epoxide reductase subunit 1; Rattus norvegicus [Grandemange 2009]
- vitamin K-epoxide reductase; Mus musculus, Rattus norvegicus [Rost 2009]
- vitaminK epoxide reductase; Homo sapiens [Oldenburg 2005]
- VKOR; Homo sapiens, Rattus norvegicus, Mus musculus, Sus scrofa, Bos taurus, Ovis aries, Canis lupus familiaris, Equus caballus, Mus musculus domesticus, Gallus gallus, Anas platyrhynchos, Struthio camelus, Bubo scandiacus, Bubo virginianus, Mycobacterium tuberculosis, Synechococcus sp. JA-2-3B'a(2-13), Solanum lycopersicum, Xenopus tropicalis [Rost 2004, Li 2004, Wallin 2003, Wilson 2003, Wallin 2004, Oldenburg 2006, Hallgren 2006, Sun 2005, Deerfield 2006, Lasseur 2005, Lasseur 2006, Tie 2005, Wajih 2006, Wang 2005, Chu 2006, Rost 2009, Song 2008, Oner Ozgon 2008, Crosier 2009, Tie 2008, Berkner 2008, Wallin 2008, Choppin 2009, Rishavy 2011, Watanabe 2010]
- VKOR; further papers [Van Horn 2013, Tie 2012, Tie 2013, Rutkevich 2012, Krettler 2015, Jaenecke 2015, Luong 2017, Liu 2014, Shen 2017, Bevans 2015, Tew 2017, Yu 2016, Sinhadri 2017, Wu 2018, Li 2020, Chen 2021]
- VKOR complex; Homo sapiens, Mycobacterium tuberculosis [Goodstadt 2004, Van Horn 2013]
- VKOR-like; Xenopus tropicalis, Homo sapiens, Takifugu rubripes [Li 2020]
- VKORC1; Homo sapiens, Mus musculus, Rattus norvegicus, Xenopus tropicalis [Harrington 2005, Oldenburg 2006, Larramendy-Gozalo 2006, Hallgren 2006, Oldenburg 2005, Rettie 2006, Lasseur 2005, Hatch 2006, Rost 2009, Grandemange 2009, Spreafico 2008, Wallin 2008, Garcia 2008, Choppin 2009, Wang 2010, Ozer 2010, Hodroge 2011, Bevans 2013, Van Horn 2013, Matagrin 2013, Fregin 2013, Chen 2012, Perez-Andreu 2012, Holden 2014, Ge 2017]
- VKORC1; further papers [Czogalla 2013, Hatahet 2015, Chatron 2017, Caspers 2015, Chatron 2020, Li 2020]
- VKORC1 (catalytic subunit of the VKOR complex); Homo sapiens [Goodstadt 2004]
- VKORC1 variant 2; Homo sapiens [Chen 2012]
- VKORC1-like 1; Homo sapiens [Tie 2014]
- VKORC1L1; Homo sapiens, Mus musculus [Tie 2013, Tie 2014, Caspers 2015]
- VKORC1v2; Homo sapiens [Chen 2012]
- VKORL; Xenopus tropicalis, Takifugu rubripes [Li 2020]

References:
[Friedman 1980] Friedman, P.A.; Griep, A.E. In vitro inhibition of vitamin K dependent carboxylation by tetrachloropyridinol and the imidazopyridines (1980), Biochemistry, 19, 3381-3386.
[Wallin 1997] Wallin, R.; Guenthner, T.M. Purification of warfarin-sensitive vitamin K epoxide reductase (1997), Methods Enzymol., 282, 396-408.
[Begent 2001] Begent, L.A.; Hill, A.P.; Steventon, G.B.; Hutt, A.J.; Pallister, C.J.; Cowell, D.C. Characterization and purification of the vitamin K1 2,3 epoxide reductase system from rat liver (2001), J. Pharm. Pharmacol., 53, 481-486.
[Hildebrandt 1984] Hildebrandt, E.F.; Preusch.P.C.; Patterson, J.L.; Suttie, J.W. Solubilization and characterization of vitamin K epoxide reductase from normal and warfarin-resistant rat liver microsomes (1984), Arch. Biochem. Biophys., 228, 480-492.
[Rost 2004] Rost, S.; Fregin, A.; Ivaskevicius, V.; Conzelmann, E.; Hortnagel, K.; Pelz, H.J.; Lappegard, K.; Seifried, E.; Scharrer, I.; Tuddenham, E.G.; Müller, C.R.; Strom, T.M.; Oldenburg, J. Mutations in VKORC1 cause warfarin resistance and multiple coagulation factor deficiency type 2 (2004), Nature, 427, 537-541.
[Li 2004] Li, T.; Chang, C.Y.; Jin, D.Y.; Lin, P.J.; Khvorova, A.; Stafford, D.W. Identification of the gene for vitamin K epoxide reductase (2004), Nature, 427, 541-544.
[Harrington 2005] Harrington, D.J.; Underwood, S.; Morse, C.; Shearer, M.J.; Tuddenham, E.G.; Mumford, A.D. Pharmacodynamic resistance to warfarin associated with a Val66Met substitution in vitamin K epoxide reductase complex subunit 1 (2005), Thromb. Haemost., 93, 23-26.
[Wallin 2003] Wallin, R.; Sane, D.C.; Hutson, S.M. Vitamin K 2,3-epoxide reductase and the vitamin K-dependent gamma-carboxylation system (2003), Thromb. Res., 108, 221-226.
[Wilson 2003] Wilson, C.R.; Sauer, J.M.; Carlson, G.P.; Wallin, R.; Ward, M.P.; Hooser, S.B. Species comparison of vitamin K1 2,3-epoxide reductase activity in vitro: kinetics and warfarin inhibition (2003), Toxicology, 189, 191-198.
[Goodstadt 2004] Goodstadt, L.; Ponting, C.P. Vitamin K epoxide reductase: homology, active site and catalytic mechanism (2004), Trends Biochem. Sci., 29, 289-292.
[Wallin 2004] Wallin, R.; Hutson, S.M. Warfarin and the vitamin K-dependent gamma-carboxylation system (2004), Trends Mol. Med., 10, 299-302.
[Oldenburg 2006] Oldenburg, J.; Bevans, C.G.; Mueller, C.R.; Watzka, M. Vitamin K epoxide reductase complex subunit 1 (VKORC1): the key protein of the vitamin K cycle (2006), Antioxid. Redox Signal., 8, 347-353.
[Larramendy-Gozalo 2006] Larramendy-Gozalo, C.; Yang, J.Q.; Verstuyft, C.; Bodin, L.; Dubert, L.; Zhang, Y.; Xu, C.; Fan, L.; Jaillon, P.; Becquemont, L. Genetic polymorphism of vitamin K epoxide reductase (VKORC1) 1173C>T in a Chinese and a Caucasian population (2006), Basic Clin. Pharmacol. Toxicol., 98, 611-613.
[Hallgren 2006] Hallgren, K.W.; Qian, W.; Yakubenko, A.V.; Runge, K.W.; Berkner, K.L. r-VKORC1 expression in factor IX BHK cells increases the extent of factor IX carboxylation but is limited by saturation of another carboxylation component or by a shift in the rate-limiting step (2006), Biochemistry, 45, 5587-5598.
[Oldenburg 2005] Oldenburg, J. VKORC1: The little big protein (2005), Blood, 106, 3683-3684.
[Sun 2005] Sun, Y.M.; Jin, D.Y.; Camire, R.M.; Stafford, D.W. Vitamin K epoxide reductase significantly improves carboxylation in a cell line overexpressing factor X (2005), Blood, 106, 3811-3815.
[Rettie 2006] Rettie, A.E.; Farin, F.M.; Beri, N.G.; Srinouanprachanh, S.L.; Rieder, M.J.; Thijssen, H.H. A case study of acenocoumarol sensitivity and genotype-phenotype discordancy explained by combinations of polymorphisms in VKORC1 and CYP2C9 (2006), Br. J. Clin. Pharmacol., 62, 617-620.
[Deerfield 2006] Deerfield, D.I.; Davis, C.H.; Wymore, T.; Stafford, D.W.; Pedersen, L.G. Quantum chemical study of the mechanism of action of vitamin K epoxide reductase (VKOR) (2006), Int. J. Quantum Chem., 106, 2944-2952.
[Lasseur 2005] Lasseur, R.; Longin-Sauvageon, C.; Videmann, B.; Billeret, M.; Berny, P.; Benoit, E. Warfarin resistance in a french strain of rats (2005), J. Biochem. Mol. Toxicol., 19, 379-385.
[Lasseur 2006] Lasseur, R.; Grandemange, A.; Longin-Sauvageon, C.; Berny, P.; Benoit, E. Heterogeneity of the coumarin anticoagulant targeted vitamin K epoxide reduction system. Study of kinetic parameters in susceptible and resistant mice (Mus musculus domesticus) (2006), J. Biochem. Mol. Toxicol., 20, 221-229.
[Tie 2005] Tie, J.K.; Nicchitta, C.; von Heijne, G.; Stafford, D.W. Membrane topology mapping of vitamin K epoxide reductase by in vitro translation/cotranslocation (2005), J. Biol. Chem., 280, 16410-16416.
[Wajih 2006] Wajih, N.; Hutson, S.M.; Wallin, R. Disulfide dependent protein folding is linked to operation of the vitamin K cycle in the endoplasmic reticulum: A protein disulfide isomerase-VKORC1 redox enzyme complex appears to be responsible for vitamin K1 2,3-epoxide reduction (2006), J. Biol. Chem., 282, 2626-2635.
[Hatch 2006] Hatch, E.; Sconce, E.A.; Daly, A.K.; Kamali, F. A rapid genotyping method for the vitamin K epoxide reductase complex subunit 1 (VKORC1) gene (2006), J. Thromb. Haemost., 4, 1158-1159.
[Wang 2005] Wang, Y.; Zhen, Y.; Shi, Y.; Chen, J.; Zhang, C.; Wang, X.; Yang, X.; Zheng, Y.; Liu, Y.; Hui, R. Vitamin K epoxide reductase: a protein involved in angiogenesis (2005), Mol. Cancer Res., 3, 317-323.
[Chu 2006] Chu, P.H.; Huang, T.Y.; Williams, J.; Stafford, D.W. Purified vitamin K epoxide reductase alone is sufficient for conversion of vitamin K epoxide to vitamin K and vitamin K to vitamin KH2 (2006), Proc. Natl. Acad. Sci. USA, 103, 19308-19313.
[Teichert 2008] Teichert, M.; Visser, L.E.; van Schaik, R.H.; Hofman, A.; Uitterlinden, A.G.; De Smet, P.A.; Witteman, J.C.; Stricker, B.H. Vitamin K epoxide reductase complex subunit 1 (VKORC1) polymorphism and aortic calcification: the Rotterdam Study (2008), Arterioscler. Thromb. Vasc. Biol., 28, 771-776.
[Jin 2007] Jin, D.Y.; Tie, J.K.; Stafford, D.W. The conversion of vitamin K epoxide to vitamin K quinone and vitamin K quinone to vitamin K hydroquinone uses the same active site cysteines (2007), Biochemistry, 46, 7279-7283.
[Wang 2008] Wang, D.; Chen, H.; Momary, K.M.; Cavallari, L.H.; Johnson, J.A.; Sadee, W. Regulatory polymorphism in vitamin K epoxide reductase complex subunit 1 (VKORC1) affects gene expression and warfarin dose requirement (2008), Blood, 112, 1013-1021.
[Schelleman 2007] Schelleman, H.; Chen, Z.; Kealey, C.; Whitehead, A.S.; Christie, J.; Price, M.; Brensinger, C.M.; Newcomb, C.W.; Thorn, C.F.; Samaha, F.F.; Kimmel, S.E. Warfarin response and vitamin K epoxide reductase complex 1 in African Americans and Caucasians (2007), Clin. Pharmacol. Ther., 81, 742-747.
[Ainle 2008] Ainle, F.N.; Mumford, A.; Tallon, E.; McCarthy, D.; Murphy, K. A vitamin K epoxide reductase complex subunit 1 mutation in an Irish patient with warfarin resistance (2008), Ir. J. Med. Sci., 177, 159-161.
[Rost 2009] Rost, S.; Pelz, H.J.; Menzel, S.; MacNicoll, A.D.; Leon, V.; Song, K.J.; Jaekel, T.; Oldenburg, J.; Mueller, C.R. Novel mutations in the VKORC1 gene of wild rats and mice--a response to 50 years of selection pressure by warfarin? (2009), BMC Genet., 10, 4-4.
[Song 2008] Song, Y.; Vera, N.; Kohn, M.H. Vitamin K epoxide reductase complex subunit 1 (Vkorc1) haplotype diversity in mouse priority strains (2008), BMC Res. Notes, 1, 125.
[Oner Ozgon 2008] Oner Ozgon, G.; Langaee, T.Y.; Feng, H.; Buyru, N.; Ulutin, T.; Hatemi, A.C.; Siva, A.; Saip, S.; Johnson, J.A. VKORC1 and CYP2C9 polymorphisms are associated with warfarin dose requirements in Turkish patients (2008), Eur. J. Clin. Pharmacol., 64, 889-894.
[Crosier 2009] Crosier, M.D.; Peter, I.; Booth, S.L.; Bennett, G.; Dawson-Hughes, B.; Ordovas, J.M. Association of sequence variations in vitamin K epoxide reductase and gamma-glutamyl carboxylase genes with biochemical measures of vitamin K status (2009), J. Nutr. Sci. Vitaminol., 55, 112-119.
[Grandemange 2009] Grandemange, A.; Kohn, M.H.; Lasseur, R.; Longin-Sauvageon, C.; Berny, P.; Benoit, E. Consequences of the Y139F Vkorc1 mutation on resistance to AVKs: in-vivo investigation in a 7th generation of congenic Y139F strain of rats (2009), Pharmacogenet. Genomics, 19, 742-750.
[Spreafico 2008] Spreafico, M.; Loadigiani, C.; van Leeuwen, Y.; Pizzotti, D.; Rota, L.L.; Rosendaal, F.R.; Mannucci, P.M.; Peyvandi, F. Effects of CYP2C9 and VKORC1 on INR variations and dose rewuirements during initial phase of anticoagulant therapy (2008), Pharmacogenomics, 9, 1237-1250.
[Tie 2008] Tie, J.K.; Stafford, D.W. Structure and function of vitamin K epoxide reductase (2008), Vitam. Horm., 78, 103-130.
[Berkner 2008] Berkner, K.L. Vitamin K-dependent carboxylation (2008), Vitam. Horm., 78, 131-156.
[Wallin 2008] Wallin, R.; Wajih, N.; Hutson, S.M. VKORC1: a warfarin-sensitive enzyme in vitamin K metabolism and biosynthesis of vitamin K-dependent blood coagulation factors (2008), Vitam. Horm., 78, 227-246.
[Garcia 2008] Garcia, A.A.; Reitsma, P.H. VKORC1 and the vitamin K cycle (2008), Vitam. Horm., 78, 23-33.
[Choppin 2009] Choppin, A.; Irwin, I.; Lach, L.; McDonald, M.G.; Rettie, A.E.; Shao, L.; Becker, C.; Palme, M.P.; Paliard, X.; Bowersox, S.; Dennis, D.M.; Druzgala, P. Effect of tecarfarin, a novel vitamin K epoxide reductase inhibitor, on coagulation in beagle dogs (2009), Br. J. Pharmacol., 158, 1536-1547.
[Wang 2010] Wang, Y.; Luo, F.; Zheng, Y.; Fan, X.; Chen, J.; Zhang, Y.; Hui, R. VKORC1 haplotypes influence the performance characteristics of PIVKAII for screening of hepatocellular carcinoma (2010), Clin. Chem. Lab. Med., 48, 1475-1479.
[Ozer 2010] Ozer, N.; Cam, N.; Tangurek, B.; Ozer, S.; Uyarel, H.; Oz, D.; Guney, M.R.; Ciloglu, F. The impact of CYP2C9 and VKORC1 genetic polymorphism and patient characteristics upon warfarin dose requirements in an adult Turkish population (2010), Heart Vessels, 25, 155-162.
[Rishavy 2011] Rishavy, M.A.; Usubalieva, A.; Hallgren, K.W.; Berkner, K.L. Novel insight into the mechanism of the vitamin K oxidoreductase (VKOR): electron relay through Cys43 and Cys51 reduces VKOR to allow vitamin K reduction and facilitation of vitamin K-dependent protein carboxylation (2011), J. Biol. Chem., 286, 7267-7278.
[Hodroge 2011] Hodroge, A.; Longin-Sauvageon, C.; Fourel, I.; Benoit, E.; Lattard, V. Biochemical characterization of spontaneous mutants of rat VKORC1 involved in the resistance to antivitamin K anticoagulants (2011), Arch. Biochem. Biophys., 515, 14-20.
[Bevans 2013] Bevans, C.G.; Krettler, C.; Reinhart, C.; Tran, H.; Kossmann, K.; Watzka, M.; Oldenburg, J. Determination of the warfarin inhibition constant Ki for vitamin K 2,3-epoxide reductase complex subunit-1 (VKORC1) using an in vitro DTT-driven assay (2013), Biochim. Biophys. Acta, 1830, 4202-4210.
[Watanabe 2010] Watanabe, K.P.; Saengtienchai, A.; Tanaka, K.D.; Ikenaka, Y.; Ishizuka, M. Comparison of warfarin sensitivity between rat and bird species (2010), Comp. Biochem. Physiol. C, 152, 114-119.
[Van Horn 2013] Van Horn, W.D. Structural and functional insights into human vitamin K epoxide reductase and vitamin K epoxide reductase-like1 (2013), Crit. Rev. Biochem. Mol. Biol., 48, 357-372.
[Matagrin 2013] Matagrin, B.; Hodroge, A.; Montagut-Romans, A.; Andru, J.; Fourel, I.; Besse, S.; Benoit, E.; Lattard, V. New insights into the catalytic mechanism of vitamin K epoxide reductase (VKORC1) - The catalytic properties of the major mutations of rVKORC1 explain the biological cost associated to mutations (2013), FEBS Open Bio, 3, 144-150.
[Tie 2012] Tie, J.K.; Jin, D.Y.; Stafford, D.W. Human vitamin K epoxide reductase and its bacterial homologue have different membrane topologies and reaction mechanisms (2012), J. Biol. Chem., 287, 33945-33955.
[Tie 2013] Tie, J.K.; Jin, D.Y.; Tie, K.; Stafford, D.W. Evaluation of warfarin resistance using TALENs-mediated vitamin K epoxide reductase knockout HEK293 cells (2013), J. Thromb. Haemost., 11, 1556-1564.
[Fregin 2013] Fregin, A.; Czogalla, K.J.; Gansler, J.; Rost, S.; Taverna, M.; Watzka, M.; Bevans, C.G.; Mueller, C.R.; Oldenburg, J. A new cell culture-based assay quantifies vitamin K 2,3-epoxide reductase complex subunit 1 function and reveals warfarin resistance phenotypes not shown by the dithiothreitol-driven VKOR assay (2013), J. Thromb. Haemost., 11, 872-880.
[Chen 2012] Chen, D.; Cousins, E.; Sandford, G.; Nicholas, J. Human herpesvirus 8 viral interleukin-6 interacts with splice variant 2 of vitamin K epoxide reductase complex subunit 1 (2012), J. Virol., 86, 1577-1588.
[Rutkevich 2012] Rutkevich, L.A.; Williams, D.B. Vitamin K epoxide reductase contributes to protein disulfide formation and redox homeostasis within the endoplasmic reticulum (2012), Mol. Biol. Cell, 23, 2017-2027.
[Perez-Andreu 2012] Perez-Andreu, V.; Teruel, R.; Corral, J.; Roldan, V.; Garcia-Barbera, N.; Salloum-Asfar, S.; Gomez-Lechon, M.J.; Bourgeois, S.; Deloukas, P.; Wadelius, M.; Vicente, V.; Gonzalez-Conejero, R.; Martinez, C. miR-133a regulates vitamin K 2,3-epoxide reductase complex subunit 1 (VKORC1), a key protein in the vitamin K cycle (2012), Mol. Med., 18, 1466-1472.
[Krettler 2015] Krettler, C.; Bevans, C.G.; Reinhart, C.; Watzka, M.; Oldenburg, J. Tris(3-hydroxypropyl)phosphine is superior to dithiothreitol for in vitro assessment of vitamin K 2,3-epoxide reductase activity (2015), Anal. Biochem., 474, 89-94 .
[Holden 2014] Holden, R.M.; Booth, S.L.; Tuttle, A.; James, P.D.; Morton, A.R.; Hopman, W.M.; Nolan, R.L.; Garland, J.S. Sequence variation in vitamin K epoxide reductase gene is associated with survival and progressive coronary calcification in chronic kidney disease (2014), Arterioscler. Thromb. Vasc. Biol., 34, 1591-1596 .
[Jaenecke 2015] Jaenecke, F.; Friedrich-Epler, B.; Parthier, C.; Stubbs, M.T. Membrane composition influences the activity of in vitro refolded human vitamin K epoxide reductase (2015), Biochemistry, 54, 6454-6461 .
[Ge 2017] Ge, B.; Zhang, Z.; Lam, T.T.; Zuo, Z. Puerarin offsets the anticoagulation effect of warfarin in rats by inducing rCyps, upregulating vitamin K epoxide reductase and inhibiting thrombomodulin (2017), Biopharm. Drug Dispos., 38, 33-49 .
[Czogalla 2013] Czogalla, K.J.; Biswas, A.; Wendeln, A.C.; Westhofen, P.; Müller, C.R.; Watzka, M.; Oldenburg, J. Human VKORC1 mutations cause variable degrees of 4-hydroxycoumarin resistance and affect putative warfarin binding interfaces (2013), Blood, 122, 2743-2750 .
[Itoh 2000] Itoh, S.; Onishi, S. Developmental changes of vitamin K epoxidase and reductase activities involved in the vitamin K cycle in human liver (2000), Early Hum. Dev., 57, 15-23 .
[Turgut Cosan 2017] Turgut Cosan, D.; Yazici, H.U.; Colak, E.; Soyocak, A.; Degirmenci, I.; Kurt, H.; Birdane, A.; Colak, E.; Gunes, H.V. Susceptiveness of vitamin K epoxide reductase complex subunit 1 gene polymorphism in essential hypertension (2017), Genet. Test. Mol. Biomarkers, 21, 292-297 .
[Luong 2017] Luong, T.T.; Reardon-Robinson, M.E.; Siegel, S.D.; Ton-That, H. Reoxidation of the thiol-disulfide oxidoreductase MdbA by a bacterial vitamin K epoxide reductase in the biofilm-forming actinobacterium actinomyces oris (2017), J. Bacteriol., 199, e00817-16 .
[Tie 2014] Tie, J.K.; Jin, D.Y.; Stafford, D.W. Conserved loop cysteines of vitamin K epoxide reductase complex subunit 1-like 1 (VKORC1L1) are involved in its active site regeneration (2014), J. Biol. Chem., 289, 9396-9407 .
[Liu 2014] Liu, S.; Cheng, W.; Fowle Grider, R.; Shen, G.; Li, W. Structures of an intramembrane vitamin K epoxide reductase homolog reveal control mechanisms for electron transfer (2014), Nat. Commun., 5, 3110 .
[Shen 2017] Shen, G.; Cui, W.; Zhang, H.; Zhou, F.; Huang, W.; Liu, Q.; Yang, Y.; Li, S.; Bowman, G.R.; Sadler, J.E.; Gross, M.L.; Li, W. Warfarin traps human vitamin K epoxide reductase in an intermediate state during electron transfer (2017), Nat. Struct. Mol. Biol., 24, 69-76 .
[Bevans 2015] Bevans, C.G.; Krettler, C.; Reinhart, C.; Watzka, M.; Oldenburg, J. Phylogeny of the vitamin K 2,3-epoxide reductase (VKOR) family and evolutionary relationship to the disulfide bond formation protein B (DsbB) family (2015), Nutrients, 7, 6224-6249 .
[Tew 2017] Tew, B.Y.; Hong, T.B.; Otto-Duessel, M.; Elix, C.; Castro, E.; He, M.; Wu, X.; Pal, S.K.; Kalkum, M.; Jones, J.O. Vitamin K epoxide reductase regulation of androgen receptor activity (2017), Oncotarget, 8, 13818-13831 .
[Yu 2016] Yu, Z.B.; Yang, X.J.; Du, J.J.; Wan, C.M.; Xu, J.N.; Wang, W.J.; Feng, Y.G.; Wang, X.Y. A homologue of vitamin K epoxide reductase in Solanum lycopersicum is involved in resistance to osmotic stress (2016), Physiol. Plant., 156, 311-322 .
[Hatahet 2015] Hatahet, F.; Blazyk, J.L.; Martineau, E.; Mandela, E.; Zhao, Y.; Campbell, R.E.; Beckwith, J.; Boyd, D. Altered Escherichia coli membrane protein assembly machinery allows proper membrane assembly of eukaryotic protein vitamin K epoxide reductase (2015), Proc. Natl. Acad. Sci. USA, 112, 15184-15189 .
[Chatron 2017] Chatron, N.; Chalmond, B.; Trouve, A.; Benoit, E.; Caruel, H.; Lattard, V.; Tchertanov, L. Identification of the functional states of human Vitamin K epoxide reductase from molecular dynamics simulations (2017), RSC Adv., 7, 52071-52090 .
[Sinhadri 2017] Sinhadri, B.C.S.; Jin, D.Y.; Stafford, D.W.; Tie, J.K. Vitamin K epoxide reductase and its paralogous enzyme have different structures and functions (2017), Sci. Rep., 7, 17632 .
[Caspers 2015] Caspers, M.; Czogalla, K.J.; Liphardt, K.; Mueller, J.; Westhofen, P.; Watzka, M.; Oldenburg, J. Two enzymes catalyze vitamin K 2,3-epoxide reductase activity in mouse VKORC1 is highly expressed in exocrine tissues while VKORC1L1 is highly expressed in brain (2015), Thromb. Res., 135, 977-983 .
[Chatron 2020] Chatron, N.; Abi Khalil, R.; Benoit, E.; Lattard, V. Structural investigation of the vitamin K epoxide reductase (VKORC1) binding site with vitamin K (2020), Biochemistry, 59, 1351-1360.
[Wu 2018] Wu, S.; Chen, X.; Jin, D.Y.; Stafford, D.W.; Pedersen, L.G.; Tie, J.K. Warfarin and vitamin K epoxide reductase a molecular accounting for observed inhibition (2018), Blood, 132, 647-657.
[Li 2020] Li, S.; Liu, S.; Yang, Y.; Li, W. Characterization of warfarin inhibition kinetics requires stabilization of intramembrane vitamin K epoxide reductases (2020), J. Mol. Biol., 432, 5197-5208.
[Chen 2021] Chen, X.; Liu, Y.; Furukawa, N.; Jin, D.Y.; Paul Savage, G.; Stafford, D.W.; Suhara, Y.; Williams, C.M.; Tie, J.K. A novel vitamin K derived anticoagulant tolerant to genetic variations of vitamin K epoxide reductase (2021), J. Thromb. Haemost., 19, 689-700.